Organisms with evidence: Penicillium chrysogenum
Source: MetaCyc
The source copy stores no step order; order and directions below are inferred from shared metabolites.

Reaction steps:
1. S-adenosyl-L-methionine + N1-hydroxy-roquefortine C => roquefortine F + S-adenosyl-L-homocysteine + H+ (EC 2.1.1.-)
   enzyme: N1-hydroxy-roquefortine C O-methyltransferase, gene not recorded (protein roquefortine/glandicoline O- methyltransferase)
   enzyme: N1-hydroxy-roquefortine C O-methyltransferase [Penicillium chrysogenum], encoded by roqN
2. roquefortine F + a reduced [NADPH-hemoprotein reductase] + oxygen => neoxaline + an oxidized [NADPH-hemoprotein reductase] + H2O (EC 1.14.14.-)
   enzyme: roquefortine F monooxygenase, gene not recorded (protein cytochrome P450 glandicoline/roquefortine monooxygenase)
   enzyme: roquefortine F monooxygenase [Penicillium chrysogenum], encoded by roqO

Genes (2): roqN, roqO

This is the pathway neoxaline biosynthesis

Identifier: PWY-7608
Pathway class: Alkaloid Biosynthesis
Part of: superpathway of roquefortine, meleagrin and neoxaline biosynthesis
Expected taxonomic range: Fungi
